Mir466j (MGI:MGI:3783376)
GO-CAM causal activity model. Organism: Mus musculus.

Annotated activities:
- Mir466j acts causally upstream of or within cellular response to amino acid stimulus (occurs in liver) [PMID 20548288]